RHEA:82263: (E)-4-coumaraldehyde + reduced [NADPH--hemoprotein reductase] + O2 = (E)-caffeyl aldehyde + oxidized [NADPH--hemoprotein reductase] + H2O + H(+)

Left side:
- (E)-4-coumaraldehyde [4-hydroxycinnamaldehyde]: CHEBI:28353; formula C9H8O2, charge 0; SMILES O=C/C=C/c1ccc(O)cc1
- reduced [NADPH--hemoprotein reductase]: GENERIC:11964; reactive part FMNH2 (CHEBI:57618)
- O2 [dioxygen]: CHEBI:15379; formula O2, charge 0; SMILES O=O
Right side:
- (E)-caffeyl aldehyde [3,4-dihydroxycinnamaldehyde]: CHEBI:28323; formula C9H8O3, charge 0; SMILES O=C/C=C/c1ccc(O)c(O)c1
- oxidized [NADPH--hemoprotein reductase]: GENERIC:11965; reactive part FMN (CHEBI:58210)
- H2O [water]: CHEBI:15377; formula H2O, charge 0; SMILES O
- H(+) [hydron]: CHEBI:15378; formula H, charge 1; SMILES [H+]
Reaction SMILES (left to right): [H]C(=O)/C=C/C1=CC=C(O)C=C1.CC1=C(C)C=C2C(=C1)NC1=C(NC(=O)NC1=O)N2C[C@H](O)[C@H](O)[C@H](O)COP(=O)([O-])[O-].O=O>>[H]C(=O)/C=C/C1=CC(O)=C(O)C=C1.CC1=C(C)C=C2C(=C1)/N=C1/C(=O)[N-]C(=O)N=C1N2C[C@H](O)[C@H](O)[C@H](O)COP(=O)([O-])[O-].[H]O[H].[H+]
Status: approved, chemically balanced.
Cross-references: MetaCyc RXN-16806; KEGG R06579

Literature: PMID:11967091
